3-O-(alpha-L-fucosyl)-L-threonyl-[protein] (cpd43245) in ModelSEED biochemistry

Formed in:
- GDP-beta-L-fucose + L-threonyl-[protein] <=> GDP + H+ + 3-O-(alpha-L-fucosyl)-L-threonyl-[protein] (rxn56932)
Consumed in:
- UDP-glucose + 3-O-(alpha-L-fucosyl)-L-threonyl-[protein] <=> UDP + H+ + 3-O-(beta-D-glucosyl-(1->3)-alpha-L-fucosyl)-L-threonyl-[protein] (rxn56945)